4-Fluorobenzoyl-CoA (cpd01811) in ModelSEED biochemistry

formula C28H35FN7O17P3S, charge -4, mass 886.0; SMILES CC(C)(COP(=O)([O-])OP(=O)([O-])OC[C@H]1O[C@@H](n2cnc3c(N)ncnc32)[C@H](O)[C@@H]1OP(=O)([O-])[O-])[C@@H](O)C(=O)NCCC(=O)NCCSC(=O)c1ccc(F)cc1; InChIKey ORILDBXADZMSHG-TYHXJLICSA-J

KEGG C02802

Formed in:
- ATP + CoA + 4-Fluorobenzoate <=> PPi + AMP + 4-Fluorobenzoyl-CoA (rxn07905, EC 6.2.1.33)
- H+ + F- + 4-Hydroxybenzoyl-CoA => H2O + 4-Fluorobenzoyl-CoA (rxn07906, EC 3.8.1.7)